Pathway: IMP biosynthesis via de novo pathway
Organism: Burkholderia pseudomallei (strain K96243)

Class: Purine metabolism

Sub-pathway: 5-formamido-1-(5-phospho-D-ribosyl)imidazole-4-carboxamide from 5-amino-1-(5-phospho-D-ribosyl)imidazole-4-carboxamide (10-formyl THF route)
Step 1 of 1: Bifunctional purine biosynthesis protein PurH, gene purH (BPSL2896), UniProt Q63QX8, EC 2.1.2.3, 3.5.4.10
  (6R)-10-formyltetrahydrofolate + 5-amino-1-(5-phospho-beta-D-ribosyl)imidazole-4-carboxamide = 5-formamido-1-(5-phospho-D-ribosyl)imidazole-4-carboxamide + (6S)-5,6,7,8-tetrahydrofolate [RHEA:22192]
  IMP + H2O = 5-formamido-1-(5-phospho-D-ribosyl)imidazole-4-carboxamide [RHEA:18445]
  Evidence for the pathway: by sequence model

Sub-pathway: IMP from 5-formamido-1-(5-phospho-D-ribosyl)imidazole-4-carboxamide
Step 1 of 1: Bifunctional purine biosynthesis protein PurH, gene purH (BPSL2896), UniProt Q63QX8, EC 2.1.2.3, 3.5.4.10
  (6R)-10-formyltetrahydrofolate + 5-amino-1-(5-phospho-beta-D-ribosyl)imidazole-4-carboxamide = 5-formamido-1-(5-phospho-D-ribosyl)imidazole-4-carboxamide + (6S)-5,6,7,8-tetrahydrofolate [RHEA:22192]
  IMP + H2O = 5-formamido-1-(5-phospho-D-ribosyl)imidazole-4-carboxamide [RHEA:18445]
  Evidence for the pathway: by sequence model

Sub-pathway: N(2)-formyl-N(1)-(5-phospho-D-ribosyl)glycinamide from N(1)-(5-phospho-D-ribosyl)glycinamide (formate route)
Step 1 of 1: Formate-dependent phosphoribosylglycinamide formyltransferase, gene purT (BPSL1111), UniProt Q63VY4, EC 6.3.1.21
  N(1)-(5-phospho-beta-D-ribosyl)glycinamide + formate + ATP => N(2)-formyl-N(1)-(5-phospho-beta-D-ribosyl)glycinamide + ADP + phosphate + H(+) [RHEA:24829]
  Evidence for the pathway: by sequence model

Sub-pathway: 5-amino-1-(5-phospho-D-ribosyl)imidazole from N(2)-formyl-N(1)-(5-phospho-D-ribosyl)glycinamide
Step 2 of 2: Phosphoribosylformylglycinamidine cyclo-ligase, gene purM (BPSL2818), UniProt Q63R55, EC 6.3.3.1
  2-formamido-N(1)-(5-O-phospho-beta-D-ribosyl)acetamidine + ATP = 5-amino-1-(5-phospho-beta-D-ribosyl)imidazole + ADP + phosphate + H(+) [RHEA:23032]
  Location: Cytoplasm
  Evidence for the pathway: by sequence model
